Drosophila immune response
Beyond Host Defense: Deregulation of Drosophila Immunity and Age-Dependent Neurodegeneration. Srishti Arora, et al. Front Immunol. 2020;11:1574. PMC7387716, F1

Drosophila immune response. Toll pathway (on left) and IMD pathway (on right). See main text for details to the legend.

Automatic matches of the figure's words to Drosophila melanogaster gene names (unchecked): SPE, PGRP-SA, PGRP-LC, PGRP-LF, imd, Dd, Dredd, POSH, Dif, cd, ccd, pirk, PGRP-LB, ded
